Caption: Effect of andrographolide and Simvastatin on the mevalonate pathway in HL-60 leukaemia cells. Andrographolide inhibits the HMGCR activity and this affects the downstream pathway of cholesterol biosynthesis [image taken from Chen et al. ()]
Paper: Andrographolide is an Alternative Treatment to Overcome Resistance in ER-Positive Breast Cancer via Cholesterol Biosynthesis Pathway. Harishini Rajaratinam, et al. Malays J Med Sci. 2019 Sep;26(5):6-20. PMC6839656, F8
Pathway figure: Effect of andrographolide and Simvastatin on the mevalonate pathway in HL-60 leukaemia cells
